Pathway of histidine synthesis
Amino Acid Biosynthesis Pathways in Diatoms. Mariusz A. Bromke. Metabolites. 2013 Jun;3(2):294-311. PMC3901274, F6

Pathway of histidine synthesis. Reactions denoted as numbers are catalyzed by the following enzymes: (1) ribose-phosphate diphosphokinase, (2) ATP phosphoribosyltransferase, (3) phosphoribosyl-ATP pyrophosphatase / phosphoribosyl-AMP cyclohydrolase,(4) phosphoribosylformiminoAICAR-P isomerase, (5) imidazole glycerol phosphate synthase, (6) imidazoleglycerol-phosphate dehydratase,(7) enzyme histidinol-phosphate transaminase, (8) histidinol phosphate phosphatase, (9) histidinol dehydrogenase. Abbreviations used: 2-OG, 2-oxoglutarate.
